Organism: Gallus gallus
Assembly: Heteropentamer

Components:
CHRNA3 processed chain (Neuronal acetylcholine receptor subunit alpha-3, UniProt P09481-PRO_0000000349)
CHRNB2 processed chain (Neuronal acetylcholine receptor subunit beta-2, UniProt P09484-PRO_0000000382)
CHRNB3 processed chain (Neuronal acetylcholine receptor subunit beta-3, UniProt P43679-PRO_0000000387)
CHRNA6 processed chain (Neuronal acetylcholine receptor subunit alpha-6, UniProt P49581-PRO_0000000364)

Ligands: acetylcholine (CHEBI:15355); nicotine (CHEBI:18723)
Evidence: biological system reconstruction evidence based on paralogy evidence used in manual assertion (ECO:0005546)
References: PMID 10353988, PMID 25460185, PMID 19481063, PMID 10385679, PMID 19498417, PMID 11044728, PMID 19126755

Complex: Neuronal nicotinic acetylcholine receptor complex, alpha3-alpha6-beta2-beta3
Complex Portal accession: CPX-201
Also called: neuronal nicotinic acetylcholine-gated receptor-channel complex; ionotropic acetylcholine receptor complex; neuronal nicotinic acetylcholine-gated ion channel complex; neuronal nicotinic acetylcholine-gated cation channel complex; neuronal nicotinic cholinergic receptor complex; neuronal acetylcholine receptor; alpha3-alpha6-beta2-beta3; neuronal nicotinic acetylcholine-gated receptor complex

A ligand-gated ion channel receptor complex that is sensitive to endogenous achetylcholine and exogenous nicotinic agents. Ligand binding causes a conformational change of the receptor resulting in the formation of a pore that is permeable to Na+ and/or Ca2+ (inward) and K+ (outward) thereby depolarising the neuron. Mediates fast, short-lived synaptic transmission of neurotransmitters. Upregulated by pro-inflammatory cytokines, like TNF-alpha.

Properties: Pentamer with probable stoichiometry of 2x alpha3-1x beta2-1x alpha5-1x beta3. The alpha subunit always supplies the ‘plus’-side of the ligand binding interface and determines ligand affinity whilst any subunit can supply the ‘minus’-binding side which determines ligand selectivity. At least two ligand binding sides are present. The beta3 subunit can only occupy the 5th position and does not contribute to the ligand binding interfaces. Each subunit has four transmembrane domains and the transmembrane domains 2 line the channel influencing channel conductance and ion selectivity. Signal sequences guide cotranslational assembly in the ER membrane. Palmitoylation of cysteine residues during assembly influence cell-specific expression on the plasma membrane. N-linked, NH2-terminal glycosylation is required for insertion into the plasma membrane. Phosphorylation of the cytoplasmic loop regulates assembly, expression and function. MW ~290 kD for pentamer.

Gene Ontology: acetylcholine binding (GO:0042166); acetylcholine-gated cation channel activity (GO:0022848); membrane depolarization (GO:0051899); nicotinic acetylcholine-gated receptor-channel complex (GO:0005892)